EC 3.1.1.5: lysophospholipase (BRENDA) (part 4 of 6)

Function:
- malfunction (lysoPL2 knockout mutants show enhanced sensitivity to Zn2+ and H2O2 in comparison to wild type); Arabidopsis thaliana [Gao 2010]
- metabolism (the enzyme exerts important functions in the homeostasis of phospholipids or detoxification of lysophospholipids); Pseudomonas aeruginosa [Kovacic 2013]
- physiological function (LipC plays an important role in the degradation of the outer spore membrane during sporulation); Bacillus subtilis [Masayama 2010]
- physiological function (lysophospholipase 2 can effectively remove lysophosphatidylcholine and detoxify the peroxidized membrane. Lysophospholipase 2-overexpressing Arabidopsis is more tolerant to H2O2 and Cd2+ than wild type, suggesting involvement lysophospholipase-2 in phospholipid repair following lipid peroxidation arising from metal-induced stress. The enzyme confers protection during oxidative stress); Arabidopsis thaliana [Gao 2010]
- physiological function (phospholipase B activity is involved in the process of adhesion and internalization of yeast cells at the MH-S cell surface and may enhance virulence and subsequent down-regulation of macrophage activation); Paracoccidioides brasiliensis [Soares 2010]
- physiological function (the enzyme can attenuate the fibrogenic response by inhibiting activation of LX-2 cells, thereby balancing the pro-fibrotic and anti-fibrotic response during the Clonochis sinensis infection. The enzyme inhibits the phosphorylations of Smad3, JNK, and ERK in response to transforming growth factor-beta1 in LX-2 cells); Clonorchis sinensis [Zhou 2016]
- physiological function (the enzyme plays important roles in the pathogenicity of Spiroplasma eriocheiris); Spiroplasma eriocheiris [Zhu 2017]
- physiological function (the lipase activity of surface-exposed VolA contributes to the success of Vibrio cholerae, improving the overall adaptation and survival of the organism in different environments); Vibrio cholerae serotype O1 [Pride 2014]
- physiological function (the serum activity of APT1 plays an important role in determination of the concentration of des-acyl ghrelin in circulation, especially under septic inflammation); Bos taurus [Satou 2010]
- physiological function (treating RAW264.7 cells with the enzyme significantly induces interleukin-25 expression. The enzyme activates hepatic stellate cells by upregulating interleukin-25 in macrophages through the protein kinase A-dependent B-Raf/ERK1/2 pathway and potentially promotes hepatic fibrosis during Clonorchis sinensis infection); Clonorchis sinensis [Zhou 2017]

Expression:
- down-regulated (lipopolysaccharide suppresses APT1 mRNA and protein expression); Homo sapiens, Rattus norvegicus, Bos taurus [Satou 2010]
- up-regulated (APT1 is released at high levels from RAW264.7 macrophage-like cells into the culture medium after stimulation with lipopolysaccharide, the mRNA level of lysophospholipase II in RAW264.7 cells is much less than APT1 and not changed by lipopolysaccharide treatment); Mus musculus [Satou 2010]
- up-regulated (lysoPL2 mRNA expression in shoots is up-regulated by Zn2+, and H2O2 (but not by Pb2+, Cd2+ and Cu2+), while roots are only up-regulated by H2O2); Arabidopsis thaliana [Gao 2010]

Localisation:
- cell associated; Legionella pneumophila [Banerji 2008]
- cell surface; Vibrio cholerae serotype O1 [Pride 2014]
- cytoplasm; Spiroplasma eriocheiris [Zhu 2017]
- cytoplasm (two-third of the enzyme is particulate, one-third is cytoplasmic); Mycobacterium leprae [Prabhakaran 1996]
- cytosol; Homo sapiens, Rattus norvegicus, Bos taurus [Hirano 2009, Satou 2010]
- endoplasmic reticulum; Homo sapiens, Mus musculus, Arabidopsis thaliana [Wang 2000, Kienesberger 2008, Yamashita 2009, Gao 2010]
- extracellular; Cryptococcus neoformans, Moraxella bovis, Candida albicans, Aspergillus fumigatus, Legionella pneumophila [Chen 2000, Coe 2003, Farn 2001, Jones 2007, Koehler 2006, Ng 2006, Banerji 2008]
- extracellular (major secreted lysophospholipase A); Legionella pneumophila [Flieger 2002]
- inner membrane; Escherichia coli [Karasawa 1985]
- lipid droplet; Mus musculus [Kienesberger 2008]
- membrane; Saccharomyces cerevisiae, Escherichia coli, Acanthamoeba castellanii, Spiroplasma eriocheiris [Witt 1984, Karasawa 1985, Ichimasa 1985, Victoria 1975, Zhu 2017]
- membrane (fetal); Homo sapiens [Jarvis 1984]
- membrane (membrane-bound); Mycobacterium lepraemurium [Maeda 1996]
- membrane (tightly bound to membrane); Saccharomyces cerevisiae [Ichimasa 1984]
- mitochondrion (enzyme is also located in mitochondria even in the absence of prenylation); Homo sapiens [Yamashita 2009]
- nuclear envelope; Homo sapiens [Wang 2000]
- nucleus; Oryctolagus cuniculus [Baker 2000]
- particle-bound (two-third of the enzyme is particulate, one-third is cytoplasmic); Mycobacterium leprae [Prabhakaran 1996]
- periplasm; Pseudomonas aeruginosa [Kovacic 2013]
- peroxisome; Arabidopsis thaliana [Gao 2010]
- peroxisome (protein contians a putative peroxisomal targeting sequence); Taiwanofungus camphoratus [Hsu 2009]
- plasma membrane; Saccharomyces cerevisiae, Acanthamoeba castellanii, Arabidopsis thaliana [Witt 1984, Victoria 1975, Gao 2010]
- soluble; Acanthamoeba castellanii [Victoria 1975]

Source tissue:
- 3T3-L1 cell; Mus musculus [Kienesberger 2008]
- adipose tissue; Mus musculus [Kienesberger 2008]
- adult; Schistosoma japonicum, Clonorchis sinensis [Fan 2007, Zhang 2013]
- amnion; Homo sapiens [Jarvis 1984]
- brain; Rattus norvegicus, Homo sapiens, Mus musculus, Gallus gallus, Sus scrofa [Sugimoto 1996, Wang 1999, Quistad 2004, Kienesberger 2008, Hou 2008, Hung 2010]
- cardiac muscle; Mus musculus [Kienesberger 2008]
- chorion; Homo sapiens [Jarvis 1984]
- culture medium; Kluyveromyces lactis, Candida albicans, Cyberlindnera jadinii [Oishi 1999, Takahashi 1991, Fujino 2006]
- decidua; Homo sapiens [Jarvis 1984]
- egg; Schistosoma japonicum, Clonorchis sinensis [Fan 2007, Zhang 2013]
- egg (transcript is isolated from the egg stage); Schistosoma japonicum [Fan 2007]
- eosinophil; Mus musculus, Homo sapiens [Kwatia 2007]
- eosinophilic myelocyte; Mus musculus, Homo sapiens [Kwatia 2007]
- flower; Arabidopsis thaliana [Gao 2010]
- gastric mucosa; Sus scrofa [Sunaga 1995]
- granulocyte; Homo sapiens [Xu 2009]
- heart; Oryctolagus cuniculus, Rattus norvegicus [Gross 1983, Sugimoto 1996, Gross 1991]
- Hep-G2 cell; Homo sapiens [Satou 2010]
- kidney; Rattus norvegicus [Sugimoto 1996]
- kidney (highest expression); Ovis aries [Liu 2016]
- leaf; Arabidopsis thaliana [Gao 2010]
- leukocyte; Rattus norvegicus [Ottolenghi 2002]
- liver; Bos taurus, Rattus norvegicus, Mus musculus, Ovis aries [De Jong 1974, Sugimoto 1996, Sugimoto 1994, Kienesberger 2008, Liu 2016]
- lung; Rattus norvegicus, Ovis aries [Van den Bosch 1981, Sugimoto 1996, Liu 2016]
- metacercaria (highest expression); Clonorchis sinensis [Zhang 2013]
- muscle; Katsuwonus pelamis [Hirano 2004]
- muscle (oxidative and glycolytic muscles); Oryctolagus cuniculus [Alasnier 2000]
- mycelium; Penicillium chrysogenum [Kawasaki 1973]
- neuronal cell (primary cultures of mouse neural cells. PLB activity is present in a variety of cultured mouse neural cell types but that acute loss of this activity is not cytotoxic); Mus musculus [Read 2007]
- neutrophil; Homo sapiens [Xu 2009]
- oviductal fluid; Meleagris gallopavo [Douard 2004]
- P-388D1 cell (macrophage-like); Mus musculus [Zhang 1988]
- pancreas; Bos taurus [Van den Bosch 1973, De Jong 1973]
- placenta; Homo sapiens [Jarvis 1984]
- RAW-264.7 cell (isoform lysophospholipase I only); Mus musculus [Satou 2010]
- root; Arabidopsis thaliana [Gao 2010]
- sciatic nerve; Gallus gallus [Hou 2008]
- seed; Hordeum vulgare [Fujikura 1985]
- seed (aleurone); Hordeum vulgare [Baisted 1982]
- seed (endosperm); Hordeum vulgare [Baisted 1982]
- semen (in vitro storage for 48 h does not affect activity); Meleagris gallopavo [Douard 2004]
- serum; Bos taurus [Satou 2010]
- silique; Arabidopsis thaliana [Gao 2010]
- skeletal muscle; Mus musculus [Kienesberger 2008]
- small intestine; Cavia porcellus [Delagebeaudeuf 1998, Pind 1991]
- small intestine (brush-border membrane); Rattus norvegicus [Tojo 1998, Pind 1991]
- spinal cord; Gallus gallus [Hou 2008]
- spleen; Rattus norvegicus, Ovis aries [Sugimoto 1996, Liu 2016]
- spore (spore coat); Bacillus subtilis [Masayama 2010]
- stem; Arabidopsis thaliana [Gao 2010]
- stomach; Rattus norvegicus [Shanado 2004]
- testis; Rattus norvegicus, Mus musculus [Sugimoto 1996, Kienesberger 2008]
- white blood cell; Ovis aries [Liu 2016]
- WISH cell (hLysoPLA I expression is induced by phorbol 12-myristate 13-acetate); Homo sapiens [Wang 2000]

Post-translational modification:
- glycoprotein; Cryptococcus neoformans, Cryptococcus gattii VGIII, Candida albicans, Cyberlindnera jadinii [Chen 2000, Wright 2004, Koehler 2006, Fujino 2006]
- glycoprotein (lysophosphatidylcholine/transacylase); Katsuwonus pelamis [Hirano 2004]
- side-chain modification; Escherichia coli, Saccharomyces cerevisiae [Karasawa 1985, Ichimasa 1984]
- side-chain modification (10-12% carbohydrate); Hordeum vulgare [Fujikura 1985]
- side-chain modification (contains 30% neutral sugars); Penicillium chrysogenum [Kawasaki 1973]
- side-chain modification (glycoprotein); Schizosaccharomyces pombe, Saccharomyces cerevisiae, Kluyveromyces lactis, Hordeum vulgare, Penicillium chrysogenum, Rattus norvegicus, Candida albicans, Cavia porcellus [Oishi 1996, Witt 1984, Oishi 1999, Fujikura 1985, Ichimasa 1985, Kawasaki 1973, Tojo 1998, Mirbod 1995, Delagebeaudeuf 1998]
- side-chain modification (high level of N-glycosylation); Cavia porcellus [Delagebeaudeuf 1998]
- side-chain modification (phospholipase 2 contains 0.0097 mM mannose per mg of protein); Saccharomyces cerevisiae [Witt 1984]
- side-chain modification (phospholipase B1 contains 0.0207 mM mannose per mg of protein); Saccharomyces cerevisiae [Witt 1984]
- side-chain modification (phospholipase B1 contains 0.0224 mM carbohydrate per mg protein); Saccharomyces cerevisiae [Witt 1984]
- side-chain modification (phospholipase B2 contains 0.0104 mM carbohydrate per mg protein); Saccharomyces cerevisiae [Witt 1984]

Variants:
- C-terminal Flag-tag is inserted into the prenylation site. Mutant enzyme shows lysophospholipase activity indicating that C-terminal processing is not essential for activity; Homo sapiens [Yamashita 2009]
- D174A (inactive); Rattus norvegicus [Satou 2010]
- D17S/L162R (the mutant shows 2.2fold increased thioesterase activity compared to the wild type); Pseudomonas aeruginosa [Kovacic 2013]
- D392A (inactive mutant protein); Cryptococcus neoformans [Jones 2007]
- D406A (loss of enzymatic activity); Kluyveromyces lactis [Oishi 1999]
- L109P (mutation abolishes switch loop movement); Escherichia coli [Lo 2005]
- R108A (inactive mutant protein); Cryptococcus neoformans [Jones 2007]
- R112A (loss of enzymatic activity); Kluyveromyces lactis [Oishi 1999]
- S119A (part of the catalytic triad, no activity); Homo sapiens [Hirano 2009]
- S11A (the amount of free fatty acids in the mutant spores is about 35fold less than in the wild type spores); Bacillus subtilis [Masayama 2010]
- S146A (inactive mutant protein); Cryptococcus neoformans [Jones 2007]
- S551A (inactive); Vibrio cholerae serotype O1 [Pride 2014]
- S551T (inactive); Vibrio cholerae serotype O1 [Pride 2014]

Subunits:
- x * 106000, modified enzyme that is generated by the introduction of some nicks into the native type of enzyme, SDS-PAGE; Penicillium chrysogenum [Takeuchi 1987]
- x * 145000, phospholipase B2, SDS-PAGE; Saccharomyces cerevisiae [Witt 1984]
- x * 20000, SDS-PAGE; Pseudomonas aeruginosa [Kovacic 2013]
- x * 220000, phospholipase B1, SDS-PAGE; Saccharomyces cerevisiae [Witt 1984]
- x * 23000, SDS-PAGE; Oryctolagus cuniculus [Gross 1983]
- x * 24000, lysophospholipase I, SDS-PAGE; Bos taurus [De Jong 1974]
- x * 24626, calculated from amino acid sequence; Ovis aries [Liu 2016]
- x * 24708, calculation from nucleotide sequence; Rattus norvegicus [Sugimoto 1996]
- x * 25000, SDS-PAGE; Ovis aries, Clonorchis sinensis [Liu 2016, Zhou 2016]
- x * 25000, SDS-PAGE (52000 for GST-fusion protein); Homo sapiens [Hirano 2009]
- x * 27000, lysophospholipase I, SDS-PAGE; Mus musculus [Zhang 1988]
- x * 28000, SDS-PAGE; Legionella pneumophila [Flieger 2001]
- x * 28000, lysophospholipase II, SDS-PAGE; Mus musculus [Zhang 1988]
- x * 29000, calculated from amino acid sequence; Thermococcus kodakarensis [Cui 2012]
- x * 32000, SDS-PAGE; Thermococcus kodakarensis [Cui 2012]
- x * 35000, SDS-PAGE; Rattus norvegicus, Spiroplasma eriocheiris [Tojo 1998, Zhu 2017]
- x * 37000, SDS-PAGE; Mycobacterium lepraemurium, Arabidopsis thaliana [Maeda 1996, Gao 2010]
- x * 38500, SDS-PAGE; Escherichia coli [Karasawa 1985]
- x * 39500, SDS-PAGE; Escherichia coli [Doi 1975]
- x * 40000, PLP I, SDS-PAGE; Hordeum vulgare [Fujikura 1985]
- x * 40900, His-tagged enzyme, SDS-PAGE; Arabidopsis thaliana [Gao 2010]
- x * 48000, deduced from nucleotide sequence; Cryptococcus neoformans [Coe 2003]
- x * 60000, SDS-PAGE; Homo sapiens [Karamitros 2014]
- x * 63000, lysophospholipase II, SDS-PAGE; Bos taurus [De Jong 1974]
- x * 65800, deduced from nucleotide sequence; Moraxella bovis [Farn 2001]
- x * 66000, SDS-PAGE, immunoblot; Moraxella bovis [Farn 2001]
- x * 70000-90000, SDS-PAGE; Cryptococcus neoformans [Chen 2000]
- x * 78000, SDS-PAGE; Rattus norvegicus [Van den Bosch 1981]
- x * 81600, SDS-PAGE; Vibrio cholerae serotype O1 [Pride 2014]
- x * 84000, SDS-PAGE; Candida albicans [Mirbod 1995]
- x * 90000-110000, SDS-PAGE; Cyberlindnera jadinii [Fujino 2006]
- x * 95000, native enzyme form, SDS-PAGE; Penicillium chrysogenum [Takeuchi 1987]
- x * 97000-140000, SDS-PAGE, immunoblot; Cryptococcus neoformans [Coe 2003]
- decamer (10 * 66000, isoenzyme LPL1, SDS-PAGE); Cryptococcus gattii VGIII [Wright 2004]
- dimer (2 * or 3 x * 100000-150000, SDS-PAGE); Schizosaccharomyces pombe [Oishi 1996]
- homodimer (prediction, based on the determination of the hydrodynamic radius by dynamic light scattering measurements); Pyrococcus furiosus [Chandrayan 2008]
- homohexamer (6 * 25000, SDS-PAGE); Caldibacillus thermoamylovorans [Sharma 2018]
- monomer (1 * 22000, lysophospholipase I, SDS-PAGE); Sus scrofa [Sunaga 1995]
- monomer (1 * 23000, lysophospholipase II, SDS-PAGE); Sus scrofa [Sunaga 1995]
- monomer (1 * 24669, deduced from amino acid sequence); Bacillus subtilis [Masayama 2010]
- monomer (1 * 41000, SDS-PAGE); Candida albicans [Takahashi 1991]
- monomer (1 * 67000, SDS-PAGE); Bos taurus [Van den Bosch 1973]
- trimer (2 * or 3 x * 100000-150000, SDS-PAGE); Schizosaccharomyces pombe [Oishi 1996]

Molecular weight:
- 106000 Da (x * 106000, modified enzyme that is generated by the introduction of some nicks into the native type of enzyme, SDS-PAGE); Penicillium chrysogenum [Takeuchi 1987]
- 116000 Da (gel filtration); Penicillium chrysogenum [Kawasaki 1973]
- 130000 Da (determined by gel filtration); Homo sapiens [Xu 2009]
- 140000-232000 Da (native PAGE); Cryptococcus neoformans [Chen 2000]
- 145000 Da (x * 145000, phospholipase B2, SDS-PAGE); Saccharomyces cerevisiae [Witt 1984]
- 150000 Da (gel filtration); Caldibacillus thermoamylovorans [Sharma 2018]
- 160000-180000 Da (gel filtration); Cryptococcus neoformans [Chen 2000]
- 20000 Da (x * 20000, SDS-PAGE); Pseudomonas aeruginosa [Kovacic 2013]
- 21000 Da (lysophospholipase I, gel filtration); Sus scrofa [Sunaga 1995]
- 22000 Da (1 * 22000, lysophospholipase I, SDS-PAGE); Sus scrofa [Sunaga 1995]
- 220000 Da (isoenzyme LPL1, gel filtratiin); Cryptococcus neoformans [Wright 2004]
- 220000 Da (x * 220000, phospholipase B1, SDS-PAGE); Saccharomyces cerevisiae [Witt 1984]
- 23000 Da (determined by Western blot analysis, extract of adult Schistosoma japonicum worm); Schistosoma japonicum [Fan 2007]
- 23000 Da (immunoblot analysis, single band in both membrane-associated and soluble tissue fractions of adult schistosomes); Schistosoma japonicum [Fan 2007]
- 23000 Da (lysophospholipase II, gel filtration); Sus scrofa [Sunaga 1995]
- 23000 Da (x * 23000, SDS-PAGE); Oryctolagus cuniculus [Gross 1983]
- 24000 Da (x * 24000, lysophospholipase I, SDS-PAGE); Bos taurus [De Jong 1974]
- 24669 Da (1 * 24669, deduced from amino acid sequence); Bacillus subtilis [Masayama 2010]
- 24708 Da (x * 24708, calculation from nucleotide sequence); Rattus norvegicus [Sugimoto 1996]
- 24840 Da (calculated); Schistosoma japonicum [Fan 2007]
- 24840 Da (calculated from cDNA); Schistosoma japonicum [Fan 2007]
- 25000 Da (gel filtration); Rattus norvegicus [Sugimoto 1996]
- 25000 Da (x * 25000, SDS-PAGE (52000 for GST-fusion protein)); Homo sapiens [Hirano 2009]
- 26000 Da (SDS-PAGE, recombinant protein); Schistosoma japonicum [Fan 2007]
- 26000 Da (determined by SDS-PAGE, recombinant 6-His-tagged lysophospholipase); Schistosoma japonicum [Fan 2007]
- 26000 Da (lysophospholipase I, SDS-PAGE); Bos taurus [De Jong 1974]
- 27000 Da (x * 27000, lysophospholipase I, SDS-PAGE); Mus musculus [Zhang 1988]
- 275000 Da (isoenzyme PLB1, gel filtratiin); Cryptococcus gattii VGIII [Wright 2004]
- 28000 Da (x * 28000, SDS-PAGE); Legionella pneumophila [Flieger 2001]
- 28000 Da (x * 28000, lysophospholipase II, SDS-PAGE); Mus musculus [Zhang 1988]
- 280000-420000 Da (gel filtration); Saccharomyces cerevisiae [Ichimasa 1985]
- 29000 Da (determined by SDS-PAGE); Pyrococcus furiosus [Chandrayan 2008]
- 29000 Da (x * 29000, calculated from amino acid sequence); Thermococcus kodakarensis [Cui 2012]
- 30000 Da (lysophospholipase I, gel filtration); Mus musculus [Zhang 1988]
- 300000 Da (gel filtration); Schizosaccharomyces pombe [Oishi 1996]
- 32000 Da (x * 32000, SDS-PAGE); Thermococcus kodakarensis [Cui 2012]
- 32040 Da (calculated); Pyrococcus furiosus [Chandrayan 2008]
- 330000 Da (gel filtration); Saccharomyces cerevisiae [Ichimasa 1984]
- 35000 Da (x * 35000, SDS-PAGE); Rattus norvegicus [Tojo 1998]
- 35500 Da (calculated from cDNA); Taiwanofungus camphoratus [Hsu 2009]
- 37000 Da (x * 37000, SDS-PAGE); Mycobacterium lepraemurium, Arabidopsis thaliana [Maeda 1996, Gao 2010]
- 38500 Da (x * 38500, SDS-PAGE); Escherichia coli [Karasawa 1985]
- 39500 Da (x * 39500, SDS-PAGE); Escherichia coli [Doi 1975]
- 40000 Da (x * 40000, PLP I, SDS-PAGE); Hordeum vulgare [Fujikura 1985]
- 40900 Da (x * 40900, His-tagged enzyme, SDS-PAGE); Arabidopsis thaliana [Gao 2010]
- 41000 Da (1 * 41000, SDS-PAGE); Candida albicans [Takahashi 1991]
- 42000 Da (determined by SDS-PAGE and Western Blot analysis); Homo sapiens [Xu 2009]
- 48000 Da (x * 48000, deduced from nucleotide sequence); Cryptococcus neoformans [Coe 2003]
- 49000 Da (gel filtration); Candida albicans [Takahashi 1991]
- 52000 Da (a 52000 Da species and a 63000 Da species is detected by SDS-PAGE.The 52000 Da species is a truncated version of the 63000 Da protein); Moraxella bovis [Shiell 2007]
- 57000 Da (lysophospholipase II, SDS-PAGE); Bos taurus [De Jong 1974]
- 58000 Da (gel filtration); Rattus norvegicus [Van den Bosch 1981]
- 60000 Da (x * 60000, SDS-PAGE); Homo sapiens [Karamitros 2014]
- 61000 Da (SDS-PAGE, Flag-tagged fusion protein); Homo sapiens [Yamashita 2009]
- 63000 Da (a 52000 Da species and a 63000 Da species is detected by SDS-PAGE. The 52000 Da species is a truncated version of the 63000 Da protein); Moraxella bovis [Shiell 2007]
- 63000 Da (gel filtration); Bos taurus [Van den Bosch 1973]
- 63000 Da (x * 63000, lysophospholipase II, SDS-PAGE); Bos taurus [De Jong 1974]
- 65000 Da (SDS-PAGE); Sus scrofa [Hung 2010]
- 65800 Da (x * 65800, deduced from nucleotide sequence); Moraxella bovis [Farn 2001]
- 66000 Da (10 * 66000, isoenzyme LPL1, SDS-PAGE); Cryptococcus gattii VGIII [Wright 2004]
- 66000 Da (x * 66000, SDS-PAGE, immunoblot); Moraxella bovis [Farn 2001]
- 67000 Da (1 * 67000, SDS-PAGE); Bos taurus [Van den Bosch 1973]
- 670000 Da; Cryptococcus gattii VGIII [Wright 2004]
- 78000 Da (x * 78000, SDS-PAGE); Rattus norvegicus [Van den Bosch 1981]
- 81600 Da (x * 81600, SDS-PAGE); Vibrio cholerae serotype O1 [Pride 2014]
- 84000 Da (x * 84000, SDS-PAGE); Candida albicans [Mirbod 1995]
- 90000 Da (gel filtration); Legionella pneumophila [Flieger 2001]
- 95000 Da (x * 95000, native enzyme form, SDS-PAGE); Penicillium chrysogenum [Takeuchi 1987]

References:
[Oishi 1996] Oishi, H.; Tsuda, S.; Watanabe, Y.; Tamai, Y. Purification and some properties of phospholipase B from Schizosaccharomyces pombe (1996), Biosci. Biotechnol. Biochem., 60, 1087-1092.
[Witt 1984] Witt, W.; Schweingruber, M.E.; Mertsching, A. Phospholipase B from the plasma membrane of Saccharomyces cerevisiae (1984), Biochim. Biophys. Acta, 795, 108-116.
[Oishi 1999] Oishi, H.; Morimoto, T.; Watanabe, Y.; Tamai, Y. Purification and characterization of phospholipase B from Kluyveromyces lactis, and cloning of phospholipase B gene (1999), Biosci. Biotechnol. Biochem., 63, 83-90.
[Takeuchi 1987] Takeuchi, Y.; Okumura, T.; Sugatani, J.; Saito, K. Molecular relationship between two types of phospholipase B from Penicillium notatum and reconstitution of active enzyme from its peptide fragments (1987), Arch. Biochem. Biophys., 252, 206-217.
[Fujikura 1985] Fujikura, Y.; Baisted, D. Purification and characterization of a basic lysophospholipase in germinating barley (1985), Arch. Biochem. Biophys., 243, 570-578.
[Karasawa 1985] Karasawa, K.; Kudo, I.; Kobayashi, T.; Sa-Eki, T.; Inoue, K.; Nojima, S. Purification and characterization of lysophospholipase L2 of Escherichia coli K-12 (1985), J. Biochem., 98, 1117-1125.
[Ichimasa 1985] Ichimasa, M.; Shiobara, M. Purification and some properties of soluble phospholipase B from baker's yeast (Saccharomyces cerevisiae) (1985), Agric. Biol. Chem., 49, 1083-1089.
[Jarvis 1984] Jarvis, A.A.; Cain, C.; Dennis, E.A. Purification and characterization of a lysophospholipase from human amniotic membranes (1984), J. Biol. Chem., 259, 15188-15195.
[Ichimasa 1984] Ichimasa, M.; Morooka, T.; Niimura, T. Purification and properties of a membrane-bound phospholipase B from baker's yeast (Saccharomyces cerevisiae) (1984), J. Biochem., 95, 137-145.
[Gross 1983] Gross, R.W.; Sobel, B.E. Rabbit myocardial cytosolic lysophospholipase. Purification, characterization, and competitive inhibition by L-palmitoyl carnitine (1983), J. Biol. Chem., 258, 5221-5226.
[Baisted 1982] Baisted, D.J.; Stroud, F. Soluble and particulate lysophospholipase in the aleurone and endosperm of germinating barley (1982), Phytochemistry, 21, 29-31.
[Van den Bosch 1981] Van den Bosch, H.; Vianen, G.M.; van Heusden, G.P.H. Lysophospholipase-transacylase from rat lung (1981), Methods Enzymol., 71, 513-521.
[Victoria 1975] Victoria, E.J.; Korn, E.D. Plasma membrane and soluble lysophospholipases of Acanthamoeba castellanii (1975), Arch. Biochem. Biophys., 171, 255-258.
[Doi 1975] Doi, O.; Nojima, S. Lysophospholipase of Escherichia coli (1975), J. Biol. Chem., 250, 5208-5214.
[Van den Bosch 1973] Van den Bosch, H.; Aarsman, A.J.; de Jong, J.G.; van Deenen, L.L.M. Studies on lysophospholipases. I. Purification and some properties of a lysophospholipase from beef pancreas (1973), Biochim. Biophys. Acta, 296, 94-104.
[De Jong 1973] De Jong, J.G.N.; van den Bosch, H.; Aarsman, A.J.; van Deenen, L.L.M. Studies on lysophospholipases. II. Substrate specificity of a lysolecithin hydrolyzing carboxylesterase from beef pancreas (1973), Biochim. Biophys. Acta, 296, 105-115.
[Kawasaki 1973] Kawasaki, N.; Saito, K. Purification and some properties of lysophospholipase from Penicillium notatum (1973), Biochim. Biophys. Acta, 296, 426-430.
[Maeda 1996] Maeda, S Kashiwabara, Y.: Purification and properties of a membrane-bound phospholipase B from Mycobacterium lepraemurium (1996), Biochim. Biophys. Acta, 1303, 31-38.
[Tojo 1998] Tojo, H.; Ichida, T.; Okamoto, M. Purification and characterization of a catalytic domain of rat intestinal phospholipase B/lipase associated with brush border membranes (1998), J. Biol. Chem., 273, 2214-2221.
[De Jong 1974] De Jong, J.G.N.; van den Bosch, H.; Rijken, D.; van Deenen, L.L.M. Studies on lysophospholipases. III. The complete purification of two proteins with lysophospholipase activity from beef liver (1974), Biochim. Biophys. Acta, 369, 50-63.
[Sugimoto 1996] Sugimoto, H.; Hayashi, H.; Yamashita, S. Purification, cDNA cloning, and regulation of lysophospholipase from rat liver (1996), J. Biol. Chem., 271, 7705-7711.
[Mirbod 1995] Mirbod, F.; Banno, Y.; Ghannoum, M.A.; Ibrahim, A.S.; Nakashima, S.; Kitajima, Y.; Cole, G.T.; Nozawa, Y. Purification and characterization of lysophospholipase-transacylase (h-LPTA) from a highly virulant strain of Candida albicans (1995), Biochim. Biophys. Acta, 1257, 181-188.
[Wang 1999] Wang, A.; Hsiu-Chiung, Y.; Friedman, P.; Johnson, C.A.; Dennis, E.A. A specific human lysophospholipase: cDNA cloning, tissue distribution and kinetic characterization (1999), Biochim. Biophys. Acta, 1437, 157-169.
[Delagebeaudeuf 1998] Delagebeaudeuf, C.; Gassama-Diagne, A.; Nauze, M.; Ragab, A.; Li, R.Y.; Capdevielle, J.; Ferrara, P.; Fauvel, J.; Chap, H. Biochemical characterization and cloning of guinea pig intestinal phospholipase B (1998), Ann. N. Y. Acad. Sci., 859, 192-193.
[Gross 1991] Gross, R.W. Purification of lysophospholipase and lysophospholipase-transacylase from rabbit myocardium (1991), Methods Enzymol., 197, 475-482.
[Sugimoto 1994] Sugimoto, H.; Yamashita, S. Purification, characterization, and inhibition by phosphatidic acid of lysophospholipase transacylase from rat liver (1994), J. Biol. Chem., 269, 6252-6258.
[Sunaga 1995] Sunaga, H.; Sugimoto, H.; Nagamachi, Y.; Yamashita, S. Purification and properties of lysophospholipase isoenzymes from pig gastric mucosa (1995), Biochem. J., 308, 551-557.
[Prabhakaran 1996] Prabhakaran, K.; Harris, E.B.; Randhawa, B. Properties of lysophospholipase in Mycobacterium leprae (1996), J. Basic Microbiol., 36, 341-349.
[Pind 1991] Pind, S.; Kuksis, A. Further characterization of a novel phospholipase B (phospholipase A2 - lysophospholipase) from intestinal brush-border membranes (1991), Biochem. Cell Biol., 69, 346-357.
[Takahashi 1991] Takahashi, M.; Banno, Y.; Shikano, Y.; Mori, S.; Nozawa, Y. Purification and characterization of lysophospholipase-transacylase of pathogenic fungus Candida albicans (1991), Biochim. Biophys. Acta, 1082, 161-169.
[Zhang 1988] Zhang, Y.; Dennis, E.A. Purification and characterization of a lysophospholipase from a macrophage-like cell line P388D1 (1988), J. Biol. Chem., 263, 9965-9972.
[Ottolenghi 2002] Ottolenghi, A.; Rowland, J.T. Phospholipase and lysophospholipase activity of rat eosinophil leukocytes (2002), Arch. Biochem. Biophys., 406, 190-202.
[Chen 2000] Chen, S.C.; Wright, L.C.; Golding, J.C.; Sorrell, T.C. Purification and characterization of secretory phospholipase B, lysophospholipase and lysophospholipase/transacylase from a virulent strain of the pathogenic fungus Cryptococcus neoformans (2000), Biochem. J., 347, 431-439.
[Baker 2000] Baker, R.R.; Chang, H.y. A metabolic path for the degradation of lysophosphatidic acid, an inhibitor of lysophosphatidylcholine lysophospholipase, in neuronal nuclei of cerebral cortex (2000), Biochim. Biophys. Acta, 1483, 58-68.
[Wang 2000] Wang, A.; Johnson, C.A.; Jones, Y.; Ellisman, M.H.; Dennis, E.A. Subcellular localization and PKC-dependent regulation of the human lysophospholipase A/acyl-protein thioesterase in WISH cells (2000), Biochim. Biophys. Acta, 1484, 207-214.
[Coe 2003] Coe, J.G.S.; Wilson, C.F.; Sorrell, T.C.; Latouche, N.G.; Wright, L.C. Cloning of CnLYSO1, a novel extracellular lysophospholipase of the pathogenic fungus Cryptococcus neoformans (2003), Gene, 316, 67-78.
[Flieger 2002] Flieger, A.; Neumeister, B.; Cianciotto, N.P. Characterization of the gene encoding the major secreted lysophospholipase A of Legionella pneumophila and its role in detoxification of lysophosphatidylcholine (2002), Infect. Immun., 70, 6094-6106.
[Flieger 2001] Flieger, A.; Gong, S.; Faigle, M.; Stevanovic, S.; Cianciotto, N.P.; Neumeister, B. Novel lysophospholipase A secreted by Legionella pneumophila (2001), J. Bacteriol., 183, 2121-2124.
[Farn 2001] Farn, J.L.; Strugnell, R.A.; Hoyne, P.A.; Michalski, W.P.; Tennent, J.M. Molecular characterization of a secreted enzyme with phospholipase B activity from Moraxella bovis (2001), J. Bacteriol., 183, 6717-6720.
[Alasnier 2000] Alasnier, C.; Gandemer, G. Activities of phospholipases A and lysophospholipases in glycolytic and oxidative skeletal muscles in the rabbit (2000), J. SCI. FOOD AGRIC., 80, 698-704.
[Quistad 2004] Quistad, G.B.; Casida, J.E. Lysophospholipase inhibition by organophosphorus toxicants (2004), Toxicol. Appl. Pharmacol., 196, 319-326.
[Shanado 2004] Shanado, Y.; Kometani, M.; Uchiyama, H.; Koizumi, S.; Teno, N. Lysophospholipase I identified as a ghrelin deacylation enzyme in rat stomach (2004), Biochem. Biophys. Res. Commun., 325, 1487-1494.
[Wright 2004] Wright, L.C.; Payne, J.; Santangelo, R.T.; Simpanya, M.F.; Chen, S.C.; Widmer, F.; Sorrell, T.C. Cryptococcal phospholipases: a novel lysophospholipase discovered in the pathogenic fungus Cryptococcus gattii (2004), Biochem. J., 384, 377-384.
[Lo 2005] Lo, Y.C.; Lin, S.C.; Shaw, J.F.; Liaw, Y.C. Substrate specificities of Escherichia coli thioesterase I/protease I/lysophospholipase L1 are governed by its switch loop movement (2005), Biochemistry, 44, 1971-1979.
[Hirano 2004] Hirano, K.; Matsui, H.; Tanaka, T.; Matsuura, F.; Satouchi, K.; Koike, T. Production of 1,2-didocosahexaenoyl phosphatidylcholine by bonito muscle lysophosphatidylcholine/transacylase (2004), J. Biochem., 136, 477-483.
[Douard 2004] Douard, V.; Gassama-Diagne, A.; Hermier, D.; Blesbois, E. Activity of phospholipases A and lysophospholipase in turkey semen and oviducal fluid (2004), Poult. Sci., 83, 1385-1393.
[Jones 2007] Jones, P.M.; Turner, K.M.; Djordjevic, J.T.; Sorrell, T.C.; Wright, L.C.; George, A.M. Role of conserved active site residues in catalysis by phospholipase B1 from Cryptococcus neoformans (2007), Biochemistry, 46, 10024-10032.
[Koehler 2006] Koehler, G.A.; Brenot, A.; Haas-Stapleton, E.; Agabian, N.; Deva, R.; Nigam, S. Phospholipase A2 and phospholipase B activities in fungi (2006), Biochim. Biophys. Acta, 1761, 1391-1399.
[Fujino 2006] Fujino, S.; Akiyama, D.; Akaboshi, S.; Fujita, T.; Watanabe, Y.; Tamai, Y. Purification and characterization of phospholipase B from Candida utilis (2006), Biosci. Biotechnol. Biochem., 70, 377-386.
[Fan 2007] Fan, J.; Yang, W.; Brindley, P.J. Lysophospholipase from the human blood fluke, Schistosoma japonicum (2007), Int. J. Infect. Dis., 12, 143-151.
[Kwatia 2007] Kwatia, M.A.; Doyle, C.B.; Cho, W.; Enhorning, G.; Ackerman, S.J. Combined activities of secretory phospholipases and eosinophil lysophospholipases induce pulmonary surfactant dysfunction by phospholipid hydrolysis (2007), J. Allergy Clin. Immunol., 119, 838-847.
[Ng 2006] Ng, C.K.; Obando, D.; Widmer, F.; Wright, L.C.; Sorrell, T.C.; Jolliffe, K.A. Correlation of antifungal activity with fungal phospholipase inhibition using a series of bisquaternary ammonium salts (2006), J. Med. Chem., 49, 811-816.
[Shiell 2007] Shiell, B.J.; Tachedjian, M.; Bruce, K.; Beddome, G.; Farn, J.L.; Hoyne, P.A.; Michalski, W.P. Expression, purification and characterization of recombinant phospholipase B from Moraxella bovis with anomalous electrophoretic behavior (2007), Protein Expr. Purif., 55, 262-272.
[Read 2007] Read, D.J.; Langford, L.; Barbour, H.R.; Forshaw, P.J.; Glynn, P. Phospholipase B activity and organophosphorus compound toxicity in cultured neural cells (2007), Toxicol. Appl. Pharmacol., 219, 190-195.
[Xu 2009] Xu, S.; Zhao, L.; Larsson, A.; Venge, P. The identification of a phospholipase B precursor in human neutrophils (2009), FEBS J., 276, 175-186.
[Banerji 2008] Banerji, S.; Aurass, P.; Flieger, A. The manifold phospholipases A of Legionella pneumophila - identification, export, regulation, and their link to bacterial virulence (2008), Int. J. Med. Microbiol., 298, 169-181.
[Kienesberger 2008] Kienesberger, P.C.; Lass, A.; Preiss-Landl, K.; Wolinski, H.; Kohlwein, S.D.; Zimmermann, R.; Zechner, R. Identification of an Insulin-regulated Lysophospholipase with homology to neuropathy target esterase (2008), J. Biol. Chem., 283, 5908-5917.
[Chandrayan 2008] Chandrayan, S.K.; Dhaunta, N.; Guptasarma, P. Expression, purification, refolding and characterization of a putative lysophospholipase from Pyrococcus furiosus: retention of structure and lipase/esterase activity in the presence of water-miscible organic solvents at high temperatures (2008), Protein Expr. Purif., 59, 327-333.
[Hou 2008] Hou, W.Y.; Long, D.X.; Wang, H.P.; Wang, Q.; Wu, Y.J. The homeostasis of phosphatidylcholine and lysophosphatidylcholine was not disrupted during tri-o-cresyl phosphate-induced delayed neurotoxicity in hens (2008), Toxicology, 252, 56-63.
[Yamashita 2009] Yamashita, A.; Tanaka, K.; Kamata, R.; Kumazawa, T.; Suzuki, N.; Koga, H.; Waku, K.; Sugiura, T. Subcellular localization and lysophospholipase/transacylation activities of human group IVC phospholipase A2 (cPLA2gamma) (2009), Biochim. Biophys. Acta, 1791, 1011-1022.
[Hsu 2009] Hsu, K.H.; Wang, S.Y.; Chu, F.H.; Shaw, J.F. Characterization and heterologous expression of a novel lysophospholipase gene from Antrodia cinnamomea (2009), J. Appl. Microbiol., 108, 1712-1722.
[Hung 2010] Hung, N.D.; Kim, M.R.; Sok, D.E. Purification and characterization of lysophospholipase C from pig brain (2010), Neurochem. Res., 35, 50-59.
[Hirano 2009] Hirano, T.; Kishi, M.; Sugimoto, H.; Taguchi, R.; Obinata, H.; Ohshima, N.; Tatei, K.; Izumi, T. Thioesterase activity and subcellular localization of acylprotein thioesterase 1/lysophospholipase 1 (2009), Biochim. Biophys. Acta, 1791, 797-805.
[Masayama 2010] Masayama, A.; Kato, S.; Terashima, T.; M?lgaard, A.; Hemmi, H.; Yoshimura, T.; Moriyama, R. Bacillus subtilis spore coat protein LipC is a phospholipase B (2010), Biosci. Biotechnol. Biochem., 74, 24-30.
[Soares 2010] Soares, D.A.; de Andrade, R.V.; Silva, S.S.; Bocca, A.L.; Soares Felipe, S.M.; Petrofeza, S. Extracellular Paracoccidioides brasiliensis phospholipase B involvement in alveolar macrophage interaction (2010), BMC Microbiol., 10, 241.
[Satou 2010] Satou, M.; Nishi, Y.; Yoh, J.; Hattori, Y.; Sugimoto, H. Identification and characterization of acyl-protein thioesterase 1/lysophospholipase I as a ghrelin deacylation/lysophospholipid hydrolyzing enzyme in fetal bovine serum and conditioned medium (2010), Endocrinology, 151, 4765-4775.
[Gao 2010] Gao, W.; Li, H.Y.; Xiao, S.; Chye, M.L. Acyl-CoA-binding protein 2 binds lysophospholipase 2 and lysoPC to promote tolerance to cadmium-induced oxidative stress in transgenic Arabidopsis (2010), Plant J., 62, 989-1003.
[Cui 2012] Cui, Z.; Wang, Y.; Pham, B.P.; Ping, F.; Pan, H.; Cheong, G.W.; Zhang, S.; Jia, B. High level expression and characterization of a thermostable lysophospholipase from Thermococcus kodakarensis KOD1 (2012), Extremophiles, 16, 619-625.
[Pride 2014] Pride, A.C.; Guan, Z.; Trent, M.S. Characterization of the Vibrio cholerae VolA surface-exposed lipoprotein lysophospholipase (2014), J. Bacteriol., 196, 1619-1626.
[Karamitros 2014] Karamitros, C.S.; Konrad, M. Human 60-kDa lysophospholipase contains an N-terminal L-asparaginase domain that is allosterically regulated by L-asparagine (2014), J. Biol. Chem., 289, 12962-12975.
[Zhang 2013] Zhang, F.; Liang, P.; Chen, W.; Wang, X.; Hu, Y.; Liang, C.; Sun, J.; Huang, Y.; Li, R.; Li, X.; Xu, J.; Yu, X. Stage-specific expression, immunolocalization of Clonorchis sinensis lysophospholipase and its potential role in hepatic fibrosis (2013), Parasitol. Res., 112, 737-749.
[Kovacic 2013] Kovacic, F.; Granzin, J.; Wilhelm, S.; Kojic-Prodic, B.; Batra-Safferling, R.; Jaeger, K.E. Structural and functional characterisation of TesA - a novel lysophospholipase A from Pseudomonas aeruginosa (2013), PLoS ONE, 8, e69125.
[Sharma 2018] Sharma, A.; Meena, K.; Kanwar, S. Molecular characterization and bioinformatics studies of a lipase from Bacillus thermoamylovorans BHK67 (2018), Int. J. Biol. Macromol., 107, 2131-2140 .
[Liu 2016] Liu, N.N.; Liu, Z.S.; Hu, P.; Zhang, Y.; Lu, S.Y.; Li, Y.S.; Yang, Y.J.; Zhang, D.S.; Zhou, Y.; Ren, H.L. Full-length cDNA cloning, molecular characterization and differential expression analysis of lysophospholipase I from Ovis aries (2016), Int. J. Mol. Sci., 17, E1206 .
[Zhu 2017] Zhu, H.; Liu, P.; Du, J.; Wang, J.; Jing, Y.; Zhang, J.; Gu, W.; Wang, W.; Meng, Q. Identification of lysophospholipase protein from Spiroplasma eriocheiris and verification of its function (2017), Microbiology, 163, 175-184 .
[Zhou 2017] Zhou, L.; Shi, M.; Zhao, L.; Lin, Z.; Tang, Z.; Sun, H.; Chen, T.; Lv, Z.; Xu, J.; Huang, Y.; Yu, X. Clonorchis sinensis lysophospholipase A upregulates IL-25 expression in macrophages as a potential pathway to liver fibrosis (2017), Parasit. Vectors, 10, 295 .
[Zhou 2016] Zhou, L.; Shang, M.; Shi, M.; Zhao, L.; Lin, Z.; Chen, T.; Wu, Y.; Tang, Z.; Sun, H.; Yu, J.; Huang, Y.; Yu, X. Clonorchis sinensis lysophospholipase inhibits TGF-beta1-induced expression of pro-fibrogenic genes through attenuating the activations of Smad3, JNK2, and ERK1/2 in hepatic stellate cell line LX-2 (2016), Parasitol. Res., 115, 643-650 .